Endoplasmic Reticulum Calcium Homeostasis in Kidney Disease
Endoplasmic Reticulum Calcium Homeostasis in Kidney Disease. Sun-Ji Park, et al. Am J Pathol. 2021 Feb;191(2):256-265. PMC7863132, F2

ER Ca2+ dysregulation and apoptosis. Enhanced chronic ER Ca2+ release elevates mitochondrial and cytosol Ca2+, which causes apoptosis through dysfunction of mitochondrial permeability transition pore (mPTP), CaMK II and calpain. Increased mitochondrial PTP opening results in mitochondrial cytochrome c release. CaMK II activation stimulates RyR phosphorylation and the Jun N-terminal kinase (JNK)-induced apoptotic pathway. Calpain activation cleaves truncated B-cell lymphoma 2 homology 3–interacting domain death agonist (tBid) and caspase 12, mediating apoptosis. Moreover, excessive ER Ca2+ depletion results in accumulation of misfolded proteins, which triggers ER stress-induced apoptosis through activation of CCAAT/enhancer-binding protein homologous protein (CHOP), JNK, and caspase12. ER stress and increased ER Ca2+ efflux can amplify each other. ATF, activating transcription factor; BAK, B-cell lymphoma 2 homologous antagonist/killer; CNX, calnexin; IRE, inositol-requiring enzyme; MCU, mitochondrial Ca2+ uniporter; PERK, protein kinase RNA–like ER kinase; PLN, phospholamban.

Automatic matches of the figure's words to Homo sapiens gene names (unchecked): ATF6, PLN, MCU, BAX
